MNXR114019: L-lysine:8-amino-7-oxononanoate aminotransferase

Reaction: (7R,8S)-7,8-diammoniononanoate (MNXM1140) + (S)-2-amino-6-oxohexanoate (MNXM1364547) = L-lysine (MNXM1364268) + (8S)-8-amino-7-oxononanoate (MNXM726864)
Mass and charge balanced.
EC numbers: 2.6.1.105 (lysine--8-amino-7-oxononanoate transaminase)

The same reaction in each source database:
- KEGG R10699 (L-lysine:8-amino-7-oxononanoate aminotransferase): L-Lysine + 8-Amino-7-oxononanoate <=> L-2-Aminoadipate 6-semialdehyde + 7,8-Diaminononanoate
- MetaCyc RXN-14930: L-lysine + (8S)-8-amino-7-oxononanoate <=> (S)-2-amino-6-oxohexanoate + (7R,8S)-diaminononanoate
- Rhea 26329: (8S)-8-amino-7-oxononanoate + L-lysine = (7R,8S)-7,8-diammoniononanoate + (S)-2-amino-6-oxohexanoate
- ModelSEED rxn40439 (L-lysine:8-amino-7-oxononanoate aminotransferase): L-Lysine + 8-Amino-7-oxononanoate = 7-8-Diaminononanoate + Allysine
